Ap1b1 (MGI:MGI:1096368)
GO-CAM causal activity model. Organism: Mus musculus.

Annotated activities:
- Ap1b1 acts causally upstream of or within intracellular protein transport [author statement supported by traceable reference: PMID 9714600]
- Ap1b1 acts causally upstream of or within vesicle-mediated transport [author statement supported by traceable reference: PMID 9714600]
- Ap1b1 acts causally upstream of or within kidney development [mutant phenotype: PMID 27002738]
- Ap1b1 acts causally upstream of or within heart development [mutant phenotype: PMID 25807483]
- Ap1b1 acts causally upstream of or within determination of left/right symmetry [mutant phenotype: PMID 25807483]
Other statements:
- Ap1b1 (located in trans-Golgi network) [author statement supported by traceable reference: PMID 9714600]